Glycerophospholipid metabolism in Lacticaseibacillus casei
Subsystem of Koduru2022 - Lactobacillus casei LC5 (BioModels MODEL2210190003), a genome-scale metabolic model of Lacticaseibacillus casei. It holds 28 reactions and 25 genes.

reaction | equation | compartment | EC | gene rule | PMID
Total polysaccharide synthesis L. casei | 0.81814 dTDP-6-deoxy-L-mannose + H2O + 0.06277 UDPglucose + 0.11909 UDPgalactose <=> CRB_LCA + 0.81814 dTDP + 2 H+ + 0.18186 UDP | cytosol | - | COBRAProtein3 and COBRAProtein2 and COBRAProtein1 | -
Diacylglycerol kinase (LPL specific) | ATP + 0.01 dag_LCA => ADP + H+ + 0.01 pa_LCA | cytosol | 2.7.1.107 | COBRAProtein10 or COBRAProtein11 or COBRAProtein12 | -
CDP-Diacylglycerol synthetase (LPL specific) | CTP + H+ + 0.01 pa_LCA <=> 0.01 cdpdag_LCA + Diphosphate | cytosol | 2.7.7.41 | COBRAProtein6 | -
Phosphatidylglycerol synthase (LPL specific) | 0.01 cdpdag_LCA + sn-Glycerol 3-phosphate <=> CMP + H+ + 0.01 pgp_LCA | cytosol | 2.7.8.5 | COBRAProtein17 | -
Phosphatidylglycerol phosphate phosphatase (LPL specific) | H2O + 0.01 pgp_LCA => 0.01 pg_LCA + Phosphate | cytosol | 3.1.3.27 | COBRAProtein22 | -
Cardiolipin Synthase (LPL specific) | 0.02 pg_LCA <=> 0.01 clpn_LCA + Glycerol | cytosol | 2.7.8.41 | COBRAProtein7 | -
glycerol kinase | ATP + Glycerol => ADP + sn-Glycerol 3-phosphate + H+ | cytosol | 2.7.1.30 | COBRAProtein288 | -
glycerol 3-phosphate acyltransferase (Lb plantarum specific) | 0.118023 cis Hexadec 2 enoyl acyl carrier protein + 0.360814 cis Octadec 2 enoyl acyl carrier protein + 0.223967 cyclopropanoyl octadecanoyl-[acyl-carrier protein] + sn-Glycerol 3-phosphate + 0.013148 Tetradecanoyl[acyl-carrier protein] + 0.035216 Octadecanoyl-[acyl-carrier protein] + 0.248832 Hexadecanoyl acyl carrier protein => acyl carrier protein + 0.01 agly3p_LCA | cytosol | 2.3.1.15 | COBRAProtein15 or COBRAProtein14 or COBRAProtein13 | -
1-Acyl-glycerol-3-phosphate acyltransferase (Lb plantarum specific) | 0.118023 cis Hexadec 2 enoyl acyl carrier protein + 0.360814 cis Octadec 2 enoyl acyl carrier protein + 0.01 agly3p_LCA + 0.223967 cyclopropanoyl octadecanoyl-[acyl-carrier protein] + 0.013148 Tetradecanoyl[acyl-carrier protein] + 0.035216 Octadecanoyl-[acyl-carrier protein] + 0.248832 Hexadecanoyl acyl carrier protein => acyl carrier protein + 0.01 pa_LCA | cytosol | 2.3.1.51 | COBRAProtein5 or COBRAProtein4 | -
Phosphatidate phosphatase (LPL specific) | H2O + 0.01 pa_LCA => 0.01 12dgr_LCA + Phosphate | cytosol | 3.1.3.4 | COBRAProtein21 or COBRAProtein20 | -
UDP glucosyltransferase | 0.01 12dgr_LCA + UDPglucose => H+ + 0.01 m12dg_LCA + UDP | cytosol | - | COBRAProtein512 | -
UDP glucosyltransferase | 0.01 m12dg_LCA + UDPglucose => 0.01 d12dg_LCA + H+ + UDP | cytosol | - | COBRAProtein512 | -
CDP-acylglycerol synthetase | 0.01 agly3p_LCA + CTP + H+ <=> 0.01 cdpmag_LCA + Diphosphate | cytosol | 2.7.7.41 | COBRAProtein6 | -
Phosphatidylglycerol synthase (LPL specific) | cdpmag_LCA + sn-Glycerol 3-phosphate <=> CMP + H+ + lpg_LCA | cytosol | 2.7.8.5 | COBRAProtein17 | -
glycerol-3-phosphate dehydrogenase (NAD) | sn-Glycerol 3-phosphate + NAD+ <=> Dihydroxyacetone phosphate + H+ + NADH | cytosol | 1.1.1.94 | COBRAProtein224 | -
glycerol 3 phosphate dehydrogenase NADP | sn-Glycerol 3-phosphate + NADP+ <=> Dihydroxyacetone phosphate + H+ + NADPH | cytosol | 1.1.1.94 | COBRAProtein224 | -
glycerol 3 phosphate dehydrogenase FAD | FAD + sn-Glycerol 3-phosphate <=> Dihydroxyacetone phosphate + FADH2 | cytosol | 1.1.5.3, 1.1.99.5 | COBRAProtein674 | -
glycerol 3 phosphate dehydrogenase menaquinone 7 | sn-Glycerol 3-phosphate + Menaquinone 7 => Dihydroxyacetone phosphate + Menaquinol 7 | cytosol | - | COBRAProtein674 | -
glycerol 3-phosphate oxidase | sn-Glycerol 3-phosphate + O2 => Dihydroxyacetone phosphate + Hydrogen peroxide | cytosol | 1.1.3.21 | COBRAProtein674 | -
glycerol NAD 2 oxidoreductase | Glycerol + NAD+ <=> Dihydroxyacetone + H+ + NADH | cytosol | 1.1.1.6 | COBRAProtein551 | -
lysylphosphatidyl-glycerol synthetase | L-Lysine-tRNA (Lys) + 0.01 pg_LCA => 0.01 lyspg_LCA + tRNA(Lys) | cytosol | - | COBRAProtein16 | -
cyclopropane fatty acid synthase (n18:0) | cis Octadec 2 enoyl acyl carrier protein + S-Adenosyl-L-methionine => S-Adenosyl-L-homocysteine + cyclopropanoyl octadecanoyl-[acyl-carrier protein] + H+ | cytosol | 2.1.1.79 | COBRAProtein137 | -
Glycerophosphodiester phosphodiesterase (sn-Glycero-3-phosphocholine) | sn-Glycero-3-phosphocholine + H2O => Choline + sn-Glycerol 3-phosphate + H+ | cytosol | 3.1.4.46 | COBRAProtein299 | -
Glycerophosphodiester phosphodiesterase (Glycerophosphoethanolamine) | sn-Glycero-3-phosphoethanolamine + H2O => Ethanolamine + sn-Glycerol 3-phosphate + H+ | cytosol | 3.1.4.46 | COBRAProtein299 | -
Glycerophosphodiester phosphodiesterase (Glycerophosphoserine) | Glycerophosphoserine + H2O => sn-Glycerol 3-phosphate + H+ + L-Serine | cytosol | 3.1.4.46 | COBRAProtein299 | -
Glycerophosphodiester phosphodiesterase (Glycerophosphoglycerol) | Glycerophosphoglycerol + H2O => sn-Glycerol 3-phosphate + Glycerol + H+ | cytosol | 3.1.4.46 | COBRAProtein299 | -
Glycerophosphodiester phosphodiesterase (Glycerophosphoinositol) | sn-Glycero-3-phospho-1-inositol + H2O => sn-Glycerol 3-phosphate + H+ + myo-Inositol | cytosol | 3.1.4.46 | COBRAProtein299 | -
cyclopropane fatty acid synthase (c19) | S-Adenosyl-L-methionine + Cis-octadec-9-enoyl-[acyl-carrier protein] (n-C18 1) => S-Adenosyl-L-homocysteine + H+ + stercuACP | cytosol | 2.1.1.79 | COBRAProtein137 | -

Genes: COBRAProtein3, COBRAProtein2, COBRAProtein1, COBRAProtein5, COBRAProtein4, COBRAProtein6, COBRAProtein7, COBRAProtein10, COBRAProtein11, COBRAProtein12, COBRAProtein15, COBRAProtein14, COBRAProtein13, COBRAProtein16, COBRAProtein17, COBRAProtein21, COBRAProtein20, COBRAProtein22, COBRAProtein137, COBRAProtein224, COBRAProtein288, COBRAProtein299, COBRAProtein512, COBRAProtein551, COBRAProtein674